Organism: Homo sapiens
Source: CORUM
Purification: affinity chromatography technology; chromatography technology
Reference: PMID 12920132

Subunits (8):
- CHD4 (chromodomain helicase DNA binding protein 4): Chromodomain-helicase-DNA-binding protein 4
- HDAC1 (histone deacetylase 1): Histone deacetylase 1
- HDAC2 (histone deacetylase 2): Histone deacetylase 2
- MBD3 (methyl-CpG binding domain protein 3): Methyl-CpG-binding domain protein 3
- MTA2 (metastasis associated 1 family member 2): Metastasis-associated protein MTA2
- RBBP4 (RB binding protein 4, chromatin remodeling factor): Histone-binding protein RBBP4
- RBBP7 (RB binding protein 7, chromatin remodeling factor): Histone-binding protein RBBP7
- SIN3A (SIN3 transcription regulator family member A): Paired amphipathic helix protein Sin3a

Complex: MTA2 complex
Since MTA2 is not involved in metastasis or cancer formation, the authors suggest a housekeeping role of the MTA2 complex. Since the authors did not specify SIN3, we used SIN3A.
Functions: histone deacetylase activity; nucleus; DNA topological change; RNA biosynthetic process; negative regulation of DNA-templated transcription; chromosome organization
